A compound

Properties
  Formula: C30H48O2
  Exact mass: 440.3654
  Mol weight: 440.70

Reactions
  Erythrodiol + Oxygen + [Reduced NADPH---hemoprotein reductase] <=> this compound + [Oxidized NADPH---hemoprotein reductase] + 2 H2O (R10922, EC 1.14.14.126, 1.14.13.201)
  this compound + Oxygen + [Reduced NADPH---hemoprotein reductase] <=> Oleanolic acid + [Oxidized NADPH---hemoprotein reductase] + H2O (R10923, EC 1.14.14.126, 1.14.13.201)

Classification
  Lipids > PR  Prenol lipids > PR01 Isoprenoids > PR0106 C30 isoprenoids (triterpenes) > PR010615 Oleanane triterpenoids

This compound is Oleanolic aldehyde.
KEGG compound C20946

Cross-references
  PubChem: 254741408
